Metabolic pathways (part 33 of 40)
KEGG reference pathway map01100

Further reactions:
- N-Methylhydantoin <=> N-Carbamoylsarcosine. Reaction R03187: ATP + N-Methylhydantoin + 2 H2O <=> ADP + Orthophosphate + N-Carbamoylsarcosine [EC 3.5.2.14]. Catalysed by N-methylhydantoinase A (hyuA, K01473); N-methylhydantoinase B (hyuB, K01474).
- N-Carbamoylsarcosine <=> Sarcosine. Reaction R01563: N-Carbamoylsarcosine + H2O <=> Sarcosine + CO2 + Ammonia [EC 3.5.1.59]. Catalysed by N-carbamoylsarcosine amidase (K08687).
- Reaction R06951: 9-cis-Violaxanthin <=> 9'-cis-Neoxanthin [EC 5.3.99.9]. Catalysed by neoxanthin synthase (NSY, K14594).
- L-Glutamate 5-semialdehyde <=> L-Glutamate. Reaction R00245: L-Glutamate 5-semialdehyde + NAD+ + H2O <=> L-Glutamate + NADH + H+ [EC 1.2.1.88]. Catalysed by 1-pyrroline-5-carboxylate dehydrogenase (K00294); RHH-type transcriptional regulator, proline utilization regulon repressor / proline dehydrogenase / delta 1-pyrroline-5-carboxylate dehydrogenase (putA, K13821).
- L-Glutamate 5-semialdehyde <=> N-Acetyl-L-glutamate 5-semialdehyde. Reaction R12085: Acetyl-CoA + L-Glutamate 5-semialdehyde <=> CoA + N-Acetyl-L-glutamate 5-semialdehyde [EC 2.3.1.271]. Catalysed by L-glutamate-5-semialdehyde N-acetyltransferase (MRP, K22842).
- 3'-Phosphoadenylyl sulfate <=> Adenosine 3',5'-bisphosphate. Reaction R00507: 3'-Phosphoadenylyl sulfate + H2O <=> Sulfate + Adenosine 3',5'-bisphosphate [EC 3.6.2.2]. Enzyme: phosphoadenylylsulfatase.
- 3'-Phosphoadenylyl sulfate <=> Adenylyl sulfate. Reaction R00508: 3'-Phosphoadenylyl sulfate + H2O <=> Adenylyl sulfate + Orthophosphate [EC 3.1.3.7]. Catalysed by 3'(2'), 5'-bisphosphate nucleotidase (cysQ, MET22, K01082); bifunctional oligoribonuclease and PAP phosphatase NrnA (nrnA, K06881); 3'(2'), 5'-bisphosphate nucleotidase / inositol polyphosphate 1-phosphatase (SAL, K15422); Golgi-resident PAP phosphatase (IMPAD1, IMPA3, K15759).
- (R)-2-Methylmalate <=> Parapyruvate. Reaction R03995: (R)-2-Methylmalate + CO2 <=> Parapyruvate + H2O.
- Parapyruvate <=> Pyruvate. Reaction R00008: Parapyruvate <=> 2 Pyruvate [EC 4.1.3.17]. Catalysed by 4-hydroxy-4-methyl-2-oxoglutarate aldolase (ligK, galC, K10218).
- Lipoylprotein <=> Enzyme N6-(lipoyl)lysine. Reaction R12426: Lipoylprotein + Lipoyl-carrier protein E2 <=> Glycine cleavage system H + Enzyme N6-(lipoyl)lysine [EC 2.3.1.200]. Enzyme: Transferred to.
- 2-Dehydro-3-deoxy-L-galactonate <=> (4S)-4,6-Dihydroxy-2,5-dioxohexanoate. Reaction R11035: 2-Dehydro-3-deoxy-L-galactonate + NAD+ <=> (4S)-4,6-Dihydroxy-2,5-dioxohexanoate + NADH + H+ [EC 1.1.1.389]. Catalysed by 2-dehydro-3-deoxy-L-galactonate 5-dehydrogenase (K28749).
- D-Galactose <=> Galactitol. Reaction R01093: D-Galactose + NADH + H+ <=> Galactitol + NAD+ [EC 1.1.1.21]. Catalysed by aldehyde reductase (AKR1B, K00011).
- Galactitol <=> D-Tagatose. Reaction R02928: Galactitol + NAD+ <=> D-Tagatose + NADH + H+ [EC 1.1.1.16]. Catalysed by galactitol 2-dehydrogenase / sorbitol dehydrogenase (gdh, sorbD, K21620).
- D-Tagatose <=> D-Tagatose 6-phosphate. Reaction R02927: ATP + D-Tagatose <=> ADP + D-Tagatose 6-phosphate [EC 2.7.1.101]. Catalysed by tagatose kinase (fk, K21621).
- Galactitol <=> Galactitol 1-phosphate. Reaction R05570: Galactitol + Protein N(pi)-phospho-L-histidine <=> Galactitol 1-phosphate + Protein histidine [EC 2.7.1.200]. Catalysed by galactitol PTS system EIIA component (gatA, sgcA, K02773); galactitol PTS system EIIB component (gatB, sgcB, K02774); galactitol PTS system EIIC component (gatC, sgcC, K02775).
- Galactitol 1-phosphate <=> D-Tagatose 6-phosphate. Reaction R05571: Galactitol 1-phosphate + NAD+ <=> D-Tagatose 6-phosphate + NADH + H+ [EC 1.1.1.251]. Catalysed by galactitol-1-phosphate 5-dehydrogenase (gatD, K00094).
- D-Galactose <=> D-Galactono-1,4-lactone. Reaction R01094: D-Galactose + NAD+ <=> D-Galactono-1,4-lactone + NADH + H+ [EC 1.1.1.48]. Catalysed by D-galactose 1-dehydrogenase (gal, K00035); galactose dehydrogenase (galD, K22215).
- D-Galactono-1,4-lactone <=> D-Galactonate. Reaction R03034: D-Galactono-1,4-lactone + H2O <=> D-Galactonate [EC 3.1.1.25]. Enzyme: 1,4-lactonase.
- D-Galactose <=> Galactitol. Reaction R01095: D-Galactose + NADPH + H+ <=> Galactitol + NADP+ [EC 1.1.1.21]. Catalysed by aldehyde reductase (AKR1B, K00011).
- D-Galactose <=> D-Galactono-1,4-lactone. Reaction R01097: D-Galactose + NADP+ <=> D-Galactono-1,4-lactone + NADPH + H+ [EC 1.1.1.120, 1.1.1.376, 1.1.1.48]. Catalysed by D-galactose 1-dehydrogenase (gal, K00035); galactose dehydrogenase (galD, K22215).
- D-Galactose <=> D-Galactonate. Reaction R01098: D-Galactose + Oxygen + H2O <=> D-Galactonate + Hydrogen peroxide [EC 1.1.3.9]. Catalysed by galactose oxidase (GAOA, K04618).
- Reaction R13545: D-Galactose <=> D-Tagatose [EC 5.3.1.4]. Catalysed by L-arabinose isomerase (araA, K01804).
- alpha-D-Galactose 1-phosphate <=> UDP-alpha-D-galactose. Reaction R00502: UTP + alpha-D-Galactose 1-phosphate <=> Diphosphate + UDP-alpha-D-galactose [EC 2.7.7.10, 2.7.7.64]. Catalysed by UDP-sugar pyrophosphorylase (USP, K12447).
- UDP-alpha-D-galactose <=> UDP-D-galacturonate. Reaction R00501: UDP-alpha-D-galactose + 2 NAD+ + H2O <=> UDP-D-galacturonate + 2 NADH + 2 H+ [EC 1.1.1.-].
- UDP-D-galacturonate <=> 1-Phospho-alpha-D-galacturonate. Reaction R02634: UDP-D-galacturonate + Diphosphate <=> 1-Phospho-alpha-D-galacturonate + UTP [EC 2.7.7.-].
- UDP-D-galacturonate <=> UDP-L-arabinose. Reaction R02636: UDP-D-galacturonate <=> UDP-L-arabinose + CO2 [EC 4.1.1.67]. Enzyme: UDP-galacturonate decarboxylase.
- Reaction R09009: UDP-L-arabinose <=> UDP-L-arabinofuranose [EC 5.4.99.30, 5.4.99.9]. Catalysed by UDP-galactopyranose mutase (glf, K01854); reversibly glycosylated polypeptide / UDP-arabinopyranose mutase (RGP, UTM, K13379).
- UDP-L-arabinofuranose <=> Arabinan. Reaction R03078: UDP-L-arabinofuranose + Arabinan <=> Arabinan + UDP.
- Arabinan <=> L-Arabinose. Reaction R01762: Arabinan + H2O <=> Arabinan + L-Arabinose [EC 3.2.1.55]. Catalysed by alpha-L-arabinofuranosidase (abfA, K01209); arabinoxylan arabinofuranohydrolase (xynD, K15921); non-reducing end alpha-L-arabinofuranosidase (abf1, K20844).
- UDP-D-galacturonate <=> Pectin. Reaction R05191: n UDP-D-galacturonate <=> n UDP + Pectin [EC 2.4.1.43]. Catalysed by alpha-1,4-galacturonosyltransferase (GAUT, K13648).
- UDP-alpha-D-galactose <=> Lactose. Reaction R00503: UDP-alpha-D-galactose + D-Glucose <=> UDP + Lactose [EC 2.4.1.22]. Catalysed by alpha-lactalbumin (LALBA, K00704); beta-1,4-galactosyltransferase 1 (B4GALT1, K07966); beta-1,4-galactosyltransferase 2 (B4GALT2, K07967).
- Lactose <=> alpha-D-Glucose + D-Galactose. Reaction R01678: Lactose + H2O <=> alpha-D-Glucose + D-Galactose [EC 3.2.1.108, 3.2.1.23]. Catalysed by beta-galactosidase (lacZ, K01190); lactase-phlorizin hydrolase (LCT, K01229); evolved beta-galactosidase subunit alpha (ebgA, K12111); evolved beta-galactosidase subunit beta (ebgC, K12112); beta-galactosidase (GLB1, ELNR1, K12309).
- Lactose <=> Lactose 6'-phosphate. Reaction R04393: Protein N(pi)-phospho-L-histidine + Lactose <=> Protein histidine + Lactose 6'-phosphate [EC 2.7.1.207]. Catalysed by lactose PTS system EIIA component (lacF, K02786); lactose PTS system EIICB component (lacE, K02788).
- Lactose 6'-phosphate <=> D-Galactose 6-phosphate. Reaction R03256: Lactose 6'-phosphate + H2O <=> beta-D-Glucose + D-Galactose 6-phosphate [EC 3.2.1.85]. Catalysed by 6-phospho-beta-galactosidase (lacG, K01220).
- Reaction R03240: D-Galactose 6-phosphate <=> D-Tagatose 6-phosphate [EC 5.3.1.26]. Catalysed by galactose-6-phosphate isomerase (lacA_B, K01819).
- UDP-alpha-D-galactose <=> alpha-D-Galactosyl-(1->3)-1D-myo-inositol. Reaction R01192: UDP-alpha-D-galactose + myo-Inositol <=> UDP + alpha-D-Galactosyl-(1->3)-1D-myo-inositol [EC 2.4.1.123]. Catalysed by inositol 3-alpha-galactosyltransferase (GOLS, K18819).
- alpha-D-Galactosyl-(1->3)-1D-myo-inositol <=> Raffinose. Reaction R02411: alpha-D-Galactosyl-(1->3)-1D-myo-inositol + Sucrose <=> myo-Inositol + Raffinose [EC 2.4.1.82]. Catalysed by raffinose synthase (K06617).
- Raffinose <=> Sucrose. Reaction R01103: Raffinose + H2O <=> D-Galactose + Sucrose [EC 3.2.1.22]. Catalysed by alpha-galactosidase (GLA, K01189); alpha-galactosidase (melA, K07406); alpha-galactosidase (galA, rafA, K07407).
- Raffinose <=> Melibiose. Reaction R02410: Raffinose + H2O <=> Melibiose + D-Fructose [EC 3.2.1.26]. Catalysed by beta-fructofuranosidase (INV, sacA, K01193); beta-fructofuranosidase (CINV, K28898).
- Melibiose <=> D-Glucose. Reaction R01101: Melibiose + H2O <=> D-Galactose + D-Glucose [EC 3.2.1.22]. Catalysed by alpha-galactosidase (GLA, K01189); alpha-galactosidase (melA, K07406); alpha-galactosidase (galA, rafA, K07407).
- Raffinose <=> Stachyose. Reaction R03418: alpha-D-Galactosyl-(1->3)-1D-myo-inositol + Raffinose <=> myo-Inositol + Stachyose [EC 2.4.1.67]. Catalysed by stachyose synthetase (K06611).
- Stachyose <=> D-Gal alpha 1->6D-Gal alpha 1->6D-Glucose. Reaction R03635: Stachyose + H2O <=> D-Gal alpha 1->6D-Gal alpha 1->6D-Glucose + D-Fructose [EC 3.2.1.26]. Catalysed by beta-fructofuranosidase (INV, sacA, K01193); beta-fructofuranosidase (CINV, K28898).
- D-Gal alpha 1->6D-Gal alpha 1->6D-Glucose <=> D-Galactose. Reaction R05549: D-Gal alpha 1->6D-Gal alpha 1->6D-Glucose + H2O <=> D-Galactose + Melibiose [EC 3.2.1.22]. Catalysed by alpha-galactosidase (GLA, K01189); alpha-galactosidase (melA, K07406); alpha-galactosidase (galA, rafA, K07407).
- Raffinose <=> Stachyose. Reaction R03634: Stachyose + H2O <=> Raffinose + D-Galactose [EC 3.2.1.22]. Catalysed by alpha-galactosidase (GLA, K01189); alpha-galactosidase (melA, K07406); alpha-galactosidase (galA, rafA, K07407).
- 1-Alkyl-2-acylglycerol <=> 1-Alkyl-2-acylglycerophosphoethanolamine. Reaction R06364: CDP-ethanolamine + 1-Alkyl-2-acylglycerol <=> CMP + 1-Alkyl-2-acylglycerophosphoethanolamine [EC 2.7.8.1]. Catalysed by ethanolaminephosphotransferase (EPT1, K00993); choline/ethanolamine phosphotransferase (CEPT1, K13644).
- sn-Glycerol 3-phosphate <=> Glycerol. Reaction R00841: sn-Glycerol 3-phosphate + H2O <=> Glycerol + Orthophosphate [EC 3.1.3.21]. Catalysed by glycerol-1-phosphatase (GPP, K06116); glycerol-1-phosphatase (K06117); (DL)-glycerol-3-phosphatase (GPP, K24189).
- sn-Glycerol 3-phosphate <=> Glycerone phosphate. Reaction R00842: sn-Glycerol 3-phosphate + NAD+ <=> Glycerone phosphate + NADH + H+ [EC 1.1.1.8, 1.1.1.94]. Catalysed by glycerol-3-phosphate dehydrogenase (NAD+) (GPD1, K00006); glycerol-3-phosphate dehydrogenase (NAD(P)+) (gpsA, K00057).
- sn-Glycerol 3-phosphate <=> Glycerone phosphate. Reaction R00844: sn-Glycerol 3-phosphate + NADP+ <=> Glycerone phosphate + NADPH + H+ [EC 1.1.1.94]. Catalysed by glycerol-3-phosphate dehydrogenase (NAD(P)+) (gpsA, K00057).
- sn-Glycerol 3-phosphate <=> Glycerone phosphate. Reaction R00846: sn-Glycerol 3-phosphate + Oxygen <=> Glycerone phosphate + Hydrogen peroxide [EC 1.1.3.21]. Catalysed by alpha-glycerophosphate oxidase (glpO, K00105); glycerol-3-phosphate oxidase (glpD, K28477).
- sn-Glycerol 3-phosphate <=> Glycerol. Reaction R00847: ATP + Glycerol <=> ADP + sn-Glycerol 3-phosphate [EC 2.7.1.30]. Catalysed by glycerol kinase (glpK, GK, K00864).
- sn-Glycerol 3-phosphate <=> Glycerone phosphate. Reaction R00848: sn-Glycerol 3-phosphate + FAD <=> Glycerone phosphate + FADH2 [EC 1.1.5.3]. Catalysed by glycerol-3-phosphate dehydrogenase (glpA, glpD, K00111); glycerol-3-phosphate dehydrogenase subunit B (glpB, K00112); glycerol-3-phosphate dehydrogenase subunit C (glpC, K00113).
- sn-Glycerol 3-phosphate <=> 1-Acyl-sn-glycerol 3-phosphate. Reaction R12241: Acyl phosphate + sn-Glycerol 3-phosphate <=> 1-Acyl-sn-glycerol 3-phosphate + Orthophosphate [EC 2.3.1.275]. Catalysed by acyl phosphate:glycerol-3-phosphate acyltransferase (plsY, K08591).
- 1-Acyl-sn-glycerol 3-phosphate <=> Acylglycerone phosphate. Reaction R02756: 1-Acyl-sn-glycerol 3-phosphate + NADP+ <=> Acylglycerone phosphate + NADPH + H+ [EC 1.1.1.101]. Catalysed by 1-acylglycerone phosphate reductase (AYR1, K06123).
- Acylglycerone phosphate <=> O-Alkylglycerone phosphate. Reaction R04311: Acylglycerone phosphate + Long-chain alcohol <=> O-Alkylglycerone phosphate + Long-chain acid anion [EC 2.5.1.26]. Catalysed by alkyldihydroxyacetonephosphate synthase (AGPS, agpS, K00803).
- O-Alkylglycerone phosphate <=> 1-Alkyl-sn-glycero-3-phosphate. Reaction R04360: 1-Alkyl-sn-glycero-3-phosphate + NADP+ <=> O-Alkylglycerone phosphate + NADPH + H+ [EC 1.1.1.101]. Catalysed by 1-acylglycerone phosphate reductase (AYR1, K06123).
- 1-Alkyl-sn-glycero-3-phosphate <=> 2-Acetyl-1-alkyl-sn-glycero-3-phosphate. Reaction R03455: Acetyl-CoA + 1-Alkyl-sn-glycero-3-phosphate <=> CoA + 2-Acetyl-1-alkyl-sn-glycero-3-phosphate [EC 2.3.1.105]. Enzyme: alkylglycerophosphate 2-O-acetyltransferase.
- 2-Acetyl-1-alkyl-sn-glycero-3-phosphate <=> 1-Alkyl-2-acetyl-sn-glycerol. Reaction R03454: 2-Acetyl-1-alkyl-sn-glycero-3-phosphate + H2O <=> 1-Alkyl-2-acetyl-sn-glycerol + Orthophosphate [EC 3.1.3.59]. Enzyme: alkylacetylglycerophosphatase.
- 1-Alkyl-2-acetyl-sn-glycerol <=> 2-Acetyl-1-alkyl-sn-glycero-3-phosphocholine. Reaction R04321: CDP-choline + 1-Alkyl-2-acetyl-sn-glycerol <=> CMP + 2-Acetyl-1-alkyl-sn-glycero-3-phosphocholine [EC 2.7.8.2]. Catalysed by diacylglycerol cholinephosphotransferase (CHPT1, CPT1, K00994); choline/ethanolamine phosphotransferase (CEPT1, K13644).
- 2-Acetyl-1-alkyl-sn-glycero-3-phosphocholine <=> 1-Organyl-2-lyso-sn-glycero-3-phosphocholine. Reaction R03437: Acetyl-CoA + 1-Organyl-2-lyso-sn-glycero-3-phosphocholine <=> CoA + 2-Acetyl-1-alkyl-sn-glycero-3-phosphocholine [EC 2.3.1.67]. Catalysed by lysophosphatidylcholine acyltransferase / lyso-PAF acetyltransferase (LPCAT1_2, K13510); lysophospholipid acyltransferase (LPCAT4, AGPAT7, K13512); lysophospholipid acyltransferase (LPT1, ALE1, K13519).
- 1-Organyl-2-lyso-sn-glycero-3-phosphocholine <=> 1-Radyl-2-acyl-sn-glycero-3-phosphocholine. Reaction R03438: Acyl-CoA + 1-Organyl-2-lyso-sn-glycero-3-phosphocholine <=> CoA + 1-Radyl-2-acyl-sn-glycero-3-phosphocholine [EC 2.3.1.23, 2.3.1.63]. Catalysed by lysophosphatidylcholine acyltransferase / lyso-PAF acetyltransferase (LPCAT1_2, K13510).
- 1-Organyl-2-lyso-sn-glycero-3-phosphocholine <=> 1-Radyl-2-acyl-sn-glycero-3-phosphocholine. Reaction R07387: 1-Radyl-2-acyl-sn-glycero-3-phosphocholine + H2O <=> 1-Organyl-2-lyso-sn-glycero-3-phosphocholine + Carboxylate [EC 3.1.1.4]. Catalysed by secretory phospholipase A2 (PLA2G, SPLA2, K01047); phospholipase A1/A2 (pldA, K01058); phospholipase B1, membrane-associated (PLB1, PLB, K14621); TAG lipase / steryl ester hydrolase / phospholipase A2 / LPA acyltransferase (TGL4, K14674); cytosolic phospholipase A2 (PLA2G4, CPLA2, K16342); calcium-independent phospholipase A2 (PLA2G6, IPLA2, K16343); HRAS-like suppressor 3 (PLA2G16, K16817).
- 2-Acetyl-1-alkyl-sn-glycero-3-phosphocholine <=> 1-Organyl-2-lyso-sn-glycero-3-phosphocholine. Reaction R04452: 2-Acetyl-1-alkyl-sn-glycero-3-phosphocholine + H2O <=> 1-Organyl-2-lyso-sn-glycero-3-phosphocholine + Acetate [EC 3.1.1.47]. Catalysed by platelet-activating factor acetylhydrolase (PLA2G7, PAFAH, K01062); platelet-activating factor acetylhydrolase IB subunit alpha (PAFAH1B1, LIS1, K16794); platelet-activating factor acetylhydrolase IB subunit beta/gamma (PAFAH1B2_3, K16795).
- 1,2-Diacyl-sn-glycerol <=> Phosphatidate. Reaction R02240: ATP + 1,2-Diacyl-sn-glycerol <=> ADP + Phosphatidate [EC 2.7.1.107]. Catalysed by diacylglycerol kinase (ATP) (dgkA, DGK, K00901); diacylglycerol kinase (ATP) (dagK, K07029).
- 1,2-Diacyl-sn-glycerol <=> 3-D-Glucosyl-1,2-diacylglycerol. Reaction R02689: UDP-glucose + 1,2-Diacyl-sn-glycerol <=> UDP + 3-D-Glucosyl-1,2-diacylglycerol [EC 2.4.1.315, 2.4.1.336]. Catalysed by processive 1,2-diacylglycerol beta-glucosyltransferase (ugtP, K03429); 1,2-diacylglycerol 3-beta-glucosyltransferase (mgdA, K19003); processive 1,2-diacylglycerol beta-glycosyltransferase (K19004).
- 3-D-Glucosyl-1,2-diacylglycerol <=> Diglucosyldiacylglycerol. Reaction R04377: 3-D-Glucosyl-1,2-diacylglycerol + UDP-glucose <=> Diglucosyldiacylglycerol + UDP [EC 2.4.1.315]. Catalysed by processive 1,2-diacylglycerol beta-glucosyltransferase (ugtP, K03429); processive 1,2-diacylglycerol beta-glycosyltransferase (K19004).
- Diglucosyldiacylglycerol <=> Glycerophosphoglycoglycerolipid. Reaction R05081: Phosphatidylglycerol + Diglucosyldiacylglycerol <=> 1,2-Diacyl-sn-glycerol + Glycerophosphoglycoglycerolipid [EC 2.7.8.20]. Catalysed by lipoteichoic acid synthase (ltaS, K19005).
- Reaction R10863: Glycerophosphoglycoglycerolipid <=> Lipoteichoic acid.
- Reaction R11080: 3-D-Glucosyl-1,2-diacylglycerol <=> 1,2-Diacyl-3-beta-D-galactosyl-sn-glycerol [EC 5.1.3.34]. Catalysed by monoglucosyldiacylglycerol epimerase (mgdE, K20024).
- 1,2-Diacyl-3-beta-D-galactosyl-sn-glycerol <=> 1,2-Diacyl-sn-glycerol. Reaction R02691: UDP-alpha-D-galactose + 1,2-Diacyl-sn-glycerol <=> UDP + 1,2-Diacyl-3-beta-D-galactosyl-sn-glycerol [EC 2.4.1.46]. Catalysed by 1,2-diacylglycerol 3-beta-galactosyltransferase (MGD, K03715).
- 1,2-Diacyl-sn-glycerol <=> Triacylglycerol. Reaction R05333: Phospholipid + 1,2-Diacyl-sn-glycerol <=> Lysophospholipid + Triacylglycerol [EC 2.3.1.158]. Catalysed by phospholipid:diacylglycerol acyltransferase (K00679).
- 1,2-Diacyl-sn-glycerol <=> Phosphatidate. Reaction R09944: CTP + 1,2-Diacyl-sn-glycerol <=> CDP + Phosphatidate [EC 2.7.1.174]. Catalysed by diacylglycerol kinase (CTP) (DGK1, K16368).
- 1,2-Diacyl-sn-glycerol <=> 1,2-Diacyl-3-alpha-D-glucosyl-sn-glycerol. Reaction R10850: UDP-glucose + 1,2-Diacyl-sn-glycerol <=> UDP + 1,2-Diacyl-3-alpha-D-glucosyl-sn-glycerol [EC 2.4.1.337]. Catalysed by 1,2-diacylglycerol 3-alpha-glucosyltransferase (mgs, bgsB, K19002).
- 1,2-Diacyl-3-alpha-D-glucosyl-sn-glycerol <=> alpha-Kojibiosyldiacylglycerol. Reaction R05164: UDP-glucose + 1,2-Diacyl-3-alpha-D-glucosyl-sn-glycerol <=> UDP + alpha-Kojibiosyldiacylglycerol [EC 2.4.1.208]. Catalysed by 1,2-diacylglycerol-3-alpha-glucose alpha-1,2-glucosyltransferase (dgs, bgsA, K13677).
- alpha-Kojibiosyldiacylglycerol <=> Glycerophosphoglycoglycerolipid. Reaction R10849: Phosphatidylglycerol + alpha-Kojibiosyldiacylglycerol <=> 1,2-Diacyl-sn-glycerol + Glycerophosphoglycoglycerolipid [EC 2.7.8.20]. Catalysed by lipoteichoic acid synthase (ltaS, K19005).
- Reaction R10864: Glycerophosphoglycoglycerolipid <=> Lipoteichoic acid.
- 1,2-Diacyl-3-beta-D-galactosyl-sn-glycerol <=> Digalactosyl-diacylglycerol. Reaction R04469: 1,2-Diacyl-3-beta-D-galactosyl-sn-glycerol + UDP-alpha-D-galactose <=> Digalactosyl-diacylglycerol + UDP [EC 2.4.1.241]. Catalysed by digalactosyldiacylglycerol synthase (DGD, K09480).
- 1,2-Diacyl-3-beta-D-galactosyl-sn-glycerol <=> 1,2-Diacyl-3-O-[beta-D-galactosyl-(1->6)-beta-D-galactosyl]-sn-glycerol. Reaction R04472: 2 1,2-Diacyl-3-beta-D-galactosyl-sn-glycerol <=> 1,2-Diacyl-3-O-[beta-D-galactosyl-(1->6)-beta-D-galactosyl]-sn-glycerol + 1,2-Diacyl-sn-glycerol [EC 2.4.1.184]. Catalysed by galactolipid galactosyltransferase (SFR2, K21362).
- Reaction R12691: [Glycine cleavage system H]-N6-octanoyl-L-lysine <=> Dihydrolipoylprotein. Catalysed by lipoyl synthase (lipS1, K09711); lipoyl synthase (lipS2, K24689).
- N-Acetyl-D-glucosamine 6-phosphate <=> D-Glucosamine 6-phosphate. Reaction R02059: N-Acetyl-D-glucosamine 6-phosphate + H2O <=> D-Glucosamine 6-phosphate + Acetate [EC 3.5.1.25]. Catalysed by N-acetylglucosamine-6-phosphate deacetylase (nagA, AMDHD2, K01443).
- Reaction R02087: N-Acetyl-D-glucosamine 6-phosphate <=> N-Acetyl-D-mannosamine 6-phosphate [EC 5.1.3.9]. Catalysed by N-acylglucosamine-6-phosphate 2-epimerase (nanE, K01788); N-acetylmannosamine-6-phosphate 2-epimerase / N-acetylmannosamine kinase (nanEK, K13967).
- N-Acetyl-D-glucosamine 6-phosphate <=> N-Acetylmuramic acid 6-phosphate. Reaction R08555: (R)-Lactate + N-Acetyl-D-glucosamine 6-phosphate <=> N-Acetylmuramic acid 6-phosphate + H2O [EC 4.2.1.126]. Catalysed by N-acetylmuramic acid 6-phosphate etherase (murQ, K07106).
- Reaction R12584: UDP-N-acetyl-beta-L-fucosamine <=> UDP-2,6-dideoxy-2-acetamidino-beta-L-galactose. Catalysed by putative aminotransferase (wbuX, K24259).
- cis-4-Hydroxy-D-proline <=> 1-Pyrroline-4-hydroxy-2-carboxylate. Reaction R04221: cis-4-Hydroxy-D-proline + Oxygen <=> 1-Pyrroline-4-hydroxy-2-carboxylate + Hydrogen peroxide [EC 1.4.3.3]. Catalysed by D-amino-acid oxidase (DAO, aao, K00273).
- Geranyl diphosphate <=> (-)-alpha-Pinene. Reaction R05765: Geranyl diphosphate <=> (-)-alpha-Pinene + Diphosphate [EC 4.2.3.119]. Catalysed by (-)-alpha/(-)-beta-pinene synthase (AG3, K07384).
- Geranyl diphosphate <=> (-)-alpha-Terpineol. Reaction R06421: Geranyl diphosphate + H2O <=> (-)-alpha-Terpineol + Diphosphate [EC 4.2.3.108, 4.2.3.111]. Catalysed by 1,8-cineole synthase (TPS-Cin, K07385); (-)-alpha-terpineol synthase (K18108).
- Geranyl diphosphate <=> Geraniol. Reaction R08396: Geranyl diphosphate + H2O <=> Geraniol + Diphosphate [EC 3.1.7.11, 3.1.7.3]. Catalysed by geranyl diphosphate diphosphatase (GES, K20979).
- Geraniol <=> (6E)-8-Hydroxygeraniol. Reaction R08785: Geraniol + [Reduced NADPH---hemoprotein reductase] + Oxygen <=> (6E)-8-Hydroxygeraniol + [Oxidized NADPH---hemoprotein reductase] + H2O [EC 1.14.14.83]. Catalysed by geraniol 8-hydroxylase (CYP76B6, G10H, K15099).
- (6E)-8-Hydroxygeraniol <=> (6E)-8-Oxogeranial. Reaction R08499: (6E)-8-Hydroxygeraniol + 2 NADP+ <=> (6E)-8-Oxogeranial + 2 NADPH + 2 H+ [EC 1.1.1.324]. Catalysed by 8-hydroxygeraniol dehydrogenase (K23232).
- (6E)-8-Oxogeranial <=> (S)-8-Oxocitronellyl enol. Reaction R12517: (6E)-8-Oxogeranial + NADH + H+ <=> (S)-8-Oxocitronellyl enol + NAD+ [EC 1.3.1.122]. Catalysed by (S)-8-oxocitronellyl enol synthase (CrISY, K20144).
- Reaction R12520: (S)-8-Oxocitronellyl enol <=> cis-trans-Nepetalactol [EC 5.5.1.34]. Catalysed by (+)-cis,trans-nepetalactol synthase (NEPS2, K23862); nepetalactol dehydrogenase / (+)-cis,trans-nepetalactol synthase (NEPS1, K23990).
- cis-trans-Nepetalactol <=> 7-Deoxyloganetic alcohol. Reaction R12231: cis-trans-Nepetalactol + [Reduced NADPH---hemoprotein reductase] + Oxygen <=> 7-Deoxyloganetic alcohol + [Oxidized NADPH---hemoprotein reductase] + H2O [EC 1.14.14.161]. Catalysed by nepetalactol monooxygenase (CYP76A26, K20618).
- 7-Deoxyloganetic alcohol <=> Iridotrial. Reaction R12253: 7-Deoxyloganetic alcohol + [Reduced NADPH---hemoprotein reductase] + Oxygen <=> Iridotrial + [Oxidized NADPH---hemoprotein reductase] + 2 H2O [EC 1.14.14.161]. Catalysed by nepetalactol monooxygenase (CYP76A26, K20618).
- Reaction R05090: Iridotrial <=> 7-Deoxyloganetin.
- 7-Deoxyloganetin <=> Deoxyloganin. Reaction R10835: UDP-glucose + 7-Deoxyloganetin <=> UDP + Deoxyloganin [EC 2.4.1.324]. Catalysed by 7-deoxyloganetin glucosyltransferase (UGT85A23_24, K21374).
- Deoxyloganin <=> Loganin. Reaction R03556: Deoxyloganin + [Reduced NADPH---hemoprotein reductase] + Oxygen <=> Loganin + [Oxidized NADPH---hemoprotein reductase] + H2O [EC 1.14.14.85]. Catalysed by 7-deoxyloganate 7-hydroxylase (CYP72A224, K23276).
- Loganin <=> Secologanin. Reaction R03555: Loganin + [Reduced NADPH---hemoprotein reductase] + Oxygen <=> Secologanin + [Oxidized NADPH---hemoprotein reductase] + 2 H2O [EC 1.14.19.62]. Catalysed by secologanin synthase (CYP72A1, K13400).
- (6E)-8-Oxogeranial <=> (S)-8-Oxocitronellyl enol. Reaction R12518: (6E)-8-Oxogeranial + NADPH + H+ <=> (S)-8-Oxocitronellyl enol + NADP+ [EC 1.3.1.122]. Catalysed by (S)-8-oxocitronellyl enol synthase (CrISY, K20144).
- Geranyl diphosphate <=> (+)-3-Carene. Reaction R09963: Geranyl diphosphate <=> (+)-3-Carene + Diphosphate [EC 4.2.3.107]. Catalysed by (+)-car-3-ene synthase (K21938).
- Geranyl diphosphate <=> (+)-Camphene. Reaction R09971: Geranyl diphosphate <=> (+)-Camphene + Diphosphate [EC 4.2.3.116]. Enzyme: (+)-camphene synthase.
- Geranyl diphosphate <=> (-)-Camphene. Reaction R09972: Geranyl diphosphate <=> (-)-Camphene + Diphosphate [EC 4.2.3.117]. Catalysed by (-)-camphene/tricyclene/(4S)-limonene/myrcene synthase (TPS3, K21925); (-)-camphene synthase (AG6, K22208).
- Genistein <=> Biochanin A. Reaction R02931: S-Adenosyl-L-methionine + Genistein <=> S-Adenosyl-L-homocysteine + Biochanin A [EC 2.1.1.46, 2.1.1.212]. Catalysed by 2,7,4'-trihydroxyisoflavanone 4'-O-methyltransferase / isoflavone 4'-O-methyltransferase (HI4OMT, K13259).
- UDP-N-acetyl-D-galactosaminuronic acid <=> UDP-2-acetamido-2-deoxy-alpha-D-galacturonamide. Reaction R12590: UDP-N-acetyl-D-galactosaminuronic acid + ATP + L-Glutamine + H2O <=> UDP-2-acetamido-2-deoxy-alpha-D-galacturonamide + AMP + L-Glutamate + Diphosphate [EC 6.3.5.-]. Catalysed by glutamine-dependent amidotransferase (wbpS, K24327).
- Reaction R07840: delta-Carotene <=> epsilon-Carotene [EC 5.5.1.18]. Catalysed by lycopene epsilon-cyclase (lcyE, crtL2, K06444).
- 3-(Methylthio)propanoate <=> 1,2-Dihydroxy-5-(methylthio)pent-1-en-3-one. Reaction R07363: 1,2-Dihydroxy-5-(methylthio)pent-1-en-3-one + Oxygen <=> 3-(Methylthio)propanoate + Formate + CO [EC 1.13.11.53]. Catalysed by 1,2-dihydroxy-3-keto-5-methylthiopentene dioxygenase (mtnD, mtnZ, K08967).
- N-Acetylmuramate <=> N-Acetylmuramic acid 6-phosphate. Reaction R13489: ATP + N-Acetylmuramate <=> ADP + N-Acetylmuramic acid 6-phosphate [EC 2.7.1.-]. Catalysed by N-acetylmuramate/N-acetylglucosamine kinase (murK, K28208).
- Reaction R06948: Violaxanthin <=> Neoxanthin [EC 5.3.99.9]. Catalysed by neoxanthin synthase (NSY, K14594).
- Reaction R06949: Neoxanthin <=> 9'-cis-Neoxanthin.
- Reaction R06950: Violaxanthin <=> 9-cis-Violaxanthin.
- 1-Aminocyclopropane-1-carboxylate <=> 2-Oxobutanoate. Reaction R00997: 1-Aminocyclopropane-1-carboxylate + H2O <=> 2-Oxobutanoate + Ammonia [EC 3.5.99.7]. Catalysed by 1-aminocyclopropane-1-carboxylate deaminase (K01505).
- Ethylene <=> Ethylene oxide. Reaction R05444: Ethylene + Oxygen + NADH + H+ <=> Ethylene oxide + NAD+ + H2O [EC 1.14.13.69]. Catalysed by alkene monooxygenase alpha subunit (etnC, K22353); alkene monooxygenase beta subunit (etnA, K22354); alkene monooxygenase coupling protein (etnB, K22355); alkene monooxygenase reductase (etnD, K22356); alkene monooxygenase alpha subunit (amoA, K22357); alkene monooxygenase beta subunit (amoE, K22358); alkene monooxygenase gamma subunit (amoB, K22359); alkene monooxygenase ferredoxin subunit (amoC, K22360); alkene monooxygenase effector subunit (amoD, K22361); alkene monooxygenase ferredoxin reductase component (amoF, K22362).
- Ethylene oxide <=> Acetyl-CoA. Reaction R05351: Ethylene oxide + CoA + NAD+ <=> Acetyl-CoA + NADH + H+ [EC 1.1.1.-].
- Ethylene oxide <=> Ethylene glycol. Reaction R05842: Ethylene oxide + H2O <=> Ethylene glycol [EC 3.3.2.10]. Catalysed by soluble epoxide hydrolase / lipid-phosphate phosphatase (EPHX2, K08726).
- Ethylene glycol <=> Glycolaldehyde. Reaction R01781: Ethylene glycol + NAD+ <=> Glycolaldehyde + NADH + H+ [EC 1.1.1.77, 1.1.1.-]. Catalysed by lactaldehyde reductase (fucO, K00048).
- Methanol <=> Formaldehyde. Reaction R00605: Methanol + NAD+ <=> Formaldehyde + NADH + H+ [EC 1.1.1.244]. Catalysed by methanol dehydrogenase (mdh, K00093).
- Methanol <=> Formaldehyde. Reaction R00608: Methanol + Oxygen <=> Formaldehyde + Hydrogen peroxide [EC 1.1.3.13]. Catalysed by alcohol oxidase (MOX, K17066).
- Phytic acid <=> D-myo-Inositol 1,2,4,5,6-pentakisphosphate. Reaction R03371: Phytic acid + H2O <=> D-myo-Inositol 1,2,4,5,6-pentakisphosphate + Orthophosphate [EC 3.1.3.62, 3.1.3.8]. Catalysed by 3-phytase (K01083).
- Phytic acid <=> Inositol 1,2,3,5,6-pentakisphosphate. Reaction R03372: Phytic acid + H2O <=> Inositol 1,2,3,5,6-pentakisphosphate + Orthophosphate [EC 3.1.3.26]. Catalysed by 4-phytase / acid phosphatase (appA, K01093).
- Phytic acid <=> 1-Diphosinositol pentakisphosphate. Reaction R05799: ATP + Phytic acid <=> ADP + 1-Diphosinositol pentakisphosphate [EC 2.7.4.24]. Catalysed by inositol-hexakisphosphate/diphosphoinositol-pentakisphosphate 1-kinase (PPIP5K, VIP, K13024).
- 1-Diphosinositol pentakisphosphate <=> 1D-myo-Inositol 1,5-bis(diphosphate) 2,3,4,6-tetrakisphosphate. Reaction R10548: ATP + 1-Diphosinositol pentakisphosphate <=> ADP + 1D-myo-Inositol 1,5-bis(diphosphate) 2,3,4,6-tetrakisphosphate [EC 2.7.4.21]. Catalysed by inositol-hexakisphosphate 5-kinase (IP6K, IHPK, K07756).
- Phytic acid <=> 5-PP-InsP5. Reaction R09087: ATP + Phytic acid <=> ADP + 5-PP-InsP5 [EC 2.7.4.21]. Catalysed by inositol-hexakisphosphate 5-kinase (IP6K, IHPK, K07756).
- 5-PP-InsP5 <=> 1D-myo-Inositol 1,5-bis(diphosphate) 2,3,4,6-tetrakisphosphate. Reaction R08964: ATP + 5-PP-InsP5 <=> ADP + 1D-myo-Inositol 1,5-bis(diphosphate) 2,3,4,6-tetrakisphosphate [EC 2.7.4.24]. Catalysed by inositol-hexakisphosphate/diphosphoinositol-pentakisphosphate 1-kinase (PPIP5K, VIP, K13024).
- Pelargonidin <=> Pelargonidin 3-O-glucoside + UDP. Reaction R06534: Pelargonidin + UDP-glucose <=> Pelargonidin 3-O-glucoside + UDP [EC 2.4.1.115]. Catalysed by anthocyanidin 3-O-glucosyltransferase (BZ1, K12930).
- Vitamin D3 <=> Calcidiol. Reaction R11458: Vitamin D3 + Oxygen + 2 Reduced ferredoxin + 2 H+ <=> Calcidiol + 2 Oxidized ferredoxin + H2O [EC 1.14.15.22]. Catalysed by vitamin D 1,25-hydroxylase (CYP105A1, K21146).
- Calcidiol <=> Secalciferol. Reaction R09516: Calcidiol + 2 Reduced adrenal ferredoxin + 2 H+ + Oxygen <=> Secalciferol + 2 Oxidized adrenal ferredoxin + H2O [EC 1.14.15.16]. Catalysed by vitamin D3 24-hydroxylase (CYP24A1, K07436).
- Calcidiol <=> Calcitriol. Reaction R11459: Calcidiol + Oxygen + 2 Reduced ferredoxin + 2 H+ <=> Calcitriol + 2 Oxidized ferredoxin + H2O [EC 1.14.15.22]. Catalysed by vitamin D 1,25-hydroxylase (CYP105A1, K21146).
- Calcitriol <=> Calcitetrol. Reaction R09515: Calcitriol + 2 Reduced adrenal ferredoxin + 2 H+ + Oxygen <=> Calcitetrol + 2 Oxidized adrenal ferredoxin + H2O [EC 1.14.15.16]. Catalysed by vitamin D3 24-hydroxylase (CYP24A1, K07436).
- Taurocholate <=> Cholic acid. Reaction R02797: Taurocholate + H2O <=> Cholic acid + Taurine [EC 3.5.1.24]. Catalysed by choloylglycine hydrolase (cbh, bsh, K01442).
- Glycocholate <=> Cholic acid. Reaction R05835: Glycocholate + H2O <=> Cholic acid + Glycine [EC 3.5.1.24]. Catalysed by choloylglycine hydrolase (cbh, bsh, K01442).
- 1-Acylglycerol <=> 1-Acyl-sn-glycerol 3-phosphate. Reaction R02757: ATP + 1-Acylglycerol <=> ADP + 1-Acyl-sn-glycerol 3-phosphate [EC 2.7.1.94]. Catalysed by acylglycerol kinase (AGK, K09881).
- 1-Acylglycerol <=> 1,2-Diacyl-sn-glycerol. Reaction R03755: Acyl-CoA + 1-Acylglycerol <=> CoA + 1,2-Diacyl-sn-glycerol [EC 2.3.1.22]. Catalysed by 2-acylglycerol O-acyltransferase 3 (MOGAT3, MGAT3, K14456); 2-acylglycerol O-acyltransferase 2 (MOGAT2, MGAT2, K14457); 2-acylglycerol O-acyltransferase 1 (MOGAT1, MGAT1, K14458).
- 1-Acylglycerol <=> 1,2-Diacyl-sn-glycerol. Reaction R03756: 2,3-Dehydroacyl-CoA + 1-Acylglycerol <=> CoA + 1,2-Diacyl-sn-glycerol [EC 2.3.1.22]. Catalysed by 2-acylglycerol O-acyltransferase 3 (MOGAT3, MGAT3, K14456); 2-acylglycerol O-acyltransferase 2 (MOGAT2, MGAT2, K14457); 2-acylglycerol O-acyltransferase 1 (MOGAT1, MGAT1, K14458).
- 1-Acylglycerol <=> 1-Acyl-sn-glycerol 3-phosphate. Reaction R11527: 1-Acyl-sn-glycerol 3-phosphate + H2O <=> 1-Acylglycerol + Orthophosphate [EC 3.1.3.106, 3.1.3.2]. Catalysed by 2-lysophosphatidate phosphatase (PHM8, K23736); 2-lysophosphatidate phosphatase (NPC3, K23737).
- Benzaldehyde <=> Benzoate. Reaction R01420: Benzaldehyde + NADP+ + H2O <=> Benzoate + NADPH + H+ [EC 1.2.1.7]. Enzyme: benzaldehyde dehydrogenase (NADP+).
- Lactosylceramide <=> Globotriaosylceramide. Reaction R05961: H2O + Globotriaosylceramide <=> D-Galactose + Lactosylceramide [EC 3.2.1.22, 3.2.1.47]. Catalysed by alpha-galactosidase (GLA, K01189); alpha-galactosidase (melA, K07406); alpha-galactosidase (galA, rafA, K07407).
- Globotriaosylceramide <=> Globoside. Reaction R05963: H2O + Globoside <=> N-Acetyl-D-galactosamine + Globotriaosylceramide [EC 3.2.1.52]. Catalysed by hexosaminidase (HEXA_B, K12373).
- Globoside <=> Galactosylgloboside. Reaction R05964: UDP-D-galactose + Globoside <=> UDP + Galactosylgloboside [EC 2.4.1.-]. Catalysed by beta-1,3-galactosyltransferase 5 (B3GALT5, K03877).
- Galactosylgloboside <=> Monosialylgalactosylgloboside. Reaction R05967: CMP-N-acetylneuraminate + Galactosylgloboside <=> CMP + Monosialylgalactosylgloboside [EC 2.4.3.2]. Catalysed by beta-galactoside alpha-2,3-sialyltransferase (sialyltransferase 4A) (ST3GAL1, K00780); beta-galactoside alpha-2,3-sialyltransferase (sialyltransferase 4B) (ST3GAL2, K03368).
- Monosialylgalactosylgloboside <=> V3(NeuAc)2-Gb5Cer. Reaction R13175: Monosialylgalactosylgloboside + CMP-N-acetylneuraminate <=> V3(NeuAc)2-Gb5Cer + CMP [EC 2.4.3.8]. Catalysed by alpha-N-acetylneuraminate alpha-2,8-sialyltransferase (sialyltransferase 8A) (ST8SIA1, K03371).
- Globoside <=> IV4-alpha-Gal-Gb4Cer. Reaction R11376: UDP-D-galactose + Globoside <=> UDP + IV4-alpha-Gal-Gb4Cer [EC 2.4.1.228]. Catalysed by lactosylceramide 4-alpha-galactosyltransferase (A4GALT, K01988).
- IV4-alpha-Gal-Gb4Cer <=> NORint. Reaction R11379: UDP-N-acetyl-D-galactosamine + IV4-alpha-Gal-Gb4Cer <=> UDP + NORint [EC 2.4.1.79]. Catalysed by galactosylgalactosylglucosylceramide beta-D-acetylgalactosaminyltransferase (B3GALNT1, B3GALT3, K00719).
- NORint <=> NOR2 antigen. Reaction R11377: UDP-D-galactose + NORint <=> UDP + NOR2 antigen [EC 2.4.1.228]. Catalysed by lactosylceramide 4-alpha-galactosyltransferase (A4GALT, K01988).
- Lactosylceramide <=> iGb3-Cer. Reaction R11320: UDP-D-galactose + Lactosylceramide <=> UDP + iGb3-Cer [EC 2.4.1.87]. Catalysed by alpha-1,3-galactosyltransferase 2 (A3GALT2, K20736).
- GM3 <=> GM2. Reaction R05939: UDP-N-acetyl-D-galactosamine + GM3 <=> UDP + GM2 [EC 2.4.1.92]. Catalysed by (N-Acetylneuraminyl)-galactosylglucosylceramide N-acetylgalactosaminyltransferase (B4GALNT1, GALGT, K00725).
- GM2 <=> GM1. Reaction R05941: UDP-D-galactose + GM2 <=> UDP + GM1 [EC 2.4.1.62]. Catalysed by ganglioside galactosyltransferase (B3GALT4, K00715).
- GM1 <=> GD1a. Reaction R05942: CMP-N-acetylneuraminate + GM1 <=> CMP + GD1a [EC 2.4.3.2, 2.4.99.2, 2.4.99.4]. Catalysed by beta-galactoside alpha-2,3-sialyltransferase (sialyltransferase 4A) (ST3GAL1, K00780); beta-galactoside alpha-2,3-sialyltransferase (sialyltransferase 4B) (ST3GAL2, K03368).
- GD1a <=> GT1a. Reaction R05943: CMP-N-acetylneuraminate + GD1a <=> CMP + GT1a [EC 2.4.3.-]. Catalysed by alpha-N-acetyl-neuraminate alpha-2,8-sialyltransferase (sialyltransferase 8E) (ST8SIA5, K03369).
- GM2 <=> GM1. Reaction R06010: GM1 + H2O <=> GM2 + D-Galactose [EC 3.2.1.23]. Catalysed by beta-galactosidase (GLB1, ELNR1, K12309).
- GM3 <=> GM2. Reaction R06004: GM2 + H2O <=> GM3 + N-Acetyl-D-galactosamine [EC 3.2.1.52]. Catalysed by hexosaminidase (HEXA_B, K12373).
- GD3 <=> GD2. Reaction R05946: UDP-N-acetyl-D-galactosamine + GD3 <=> UDP + GD2 [EC 2.4.1.92]. Catalysed by (N-Acetylneuraminyl)-galactosylglucosylceramide N-acetylgalactosaminyltransferase (B4GALNT1, GALGT, K00725).
- GD2 <=> GD1b. Reaction R05948: UDP-D-galactose + GD2 <=> UDP + GD1b [EC 2.4.1.62]. Catalysed by ganglioside galactosyltransferase (B3GALT4, K00715).
- GD1b <=> GT1b. Reaction R05949: CMP-N-acetylneuraminate + GD1b <=> CMP + GT1b [EC 2.4.3.2]. Catalysed by beta-galactoside alpha-2,3-sialyltransferase (sialyltransferase 4A) (ST3GAL1, K00780); beta-galactoside alpha-2,3-sialyltransferase (sialyltransferase 4B) (ST3GAL2, K03368).
- GT1b <=> GQ1b. Reaction R05950: CMP-N-acetylneuraminate + GT1b <=> CMP + GQ1b [EC 2.4.99.-]. Catalysed by alpha-N-acetyl-neuraminate alpha-2,8-sialyltransferase (sialyltransferase 8E) (ST8SIA5, K03369).
